cdt1 (ZFIN:ZDB-GENE-070111-1)
GO-CAM causal activity model. Organism: Danio rerio.

Annotated activities:
- cdt1 acts causally upstream of or within mitotic cell cycle [mutant phenotype: PMID 23082190]
- cdt1 has protein binding [physical interaction: PMID 19307597]